Reaction: (R)-Pantoate + KPR <-> Enzyme-ligand complex (SABIO-RK)

Escherichia coli: enzyme, panE (P0A9J4). Source: Crystal structure of Escherichia coli ketopantoate reductase in a ternary complex with NADP+ and pantoate bound: substrate recognition, conformational change, and cooperativity (PMID 17229734).
  - (R)-Pantoate + KPR => Enzyme-ligand complex; Kd((R)-Pantoate) 0.00028 ± 1e-05 M
  - (R)-Pantoate + KPR => Enzyme-ligand complex
  - KPR + (R)-Pantoate => Enzyme-ligand complex